Organism: Mus musculus

Receptors in cell-cell communication lists:
1. Alk (ALK tyrosine kinase receptor): listed by NicheNet v1, Yuzwa 2016; predicted
2. Epha1 (Ephrin type-A receptor 1): listed by Yuzwa 2016
3. Ephb3 (Ephrin type-B receptor 3): listed by Yuzwa 2016
4. Itpr3 (Inositol 1,4,5-trisphosphate-gated calcium channel ITPR3): listed by Yuzwa 2016
5. Ptprk (Receptor-type tyrosine-protein phosphatase kappa): listed by Yuzwa 2016

Ligand: Insl6
Protein name: Insulin-like peptide INSL6